Carmustine
Rattus norvegicus, Comparative Toxicogenomics Database, MeSH D002330

Carmustine results in decreased expression of mRNA:
- Acp3, Alas2, Alox12, Bmal1, Cdc25b, Cdkn3, Col5a3, Fbln5, Gucy1b2, Hacl1, Igfbp3, Islr, Kif2c, Lig1, Lsp1, Ngef, Nid2, Npr1, Pknox2, Prph, Pth2r, Rfc3, Septin4, Slc19a2 (PMID 16005536)
- Slc12a1 (PMID 17727784)

Carmustine results in increased expression of mRNA:
- Acer2, Aldh1a7, Ccne1, Cgref1, Ctsl, Enc1, Espn, F3, Fkbp5, Mybl2, Nek6, Orm1, Pkp2, Pnpla2, Scn1b, Slc3a2, ZNF189 (PMID 16005536)
- Slc12a2 (PMID 17727784)
- Th (PMID 14670008)

Carmustine results in decreased expression of protein:
- Gfap, Syp, Tgfb1 (PMID 17572393)
- Bcl2l1 (PMID 19860839)
- Mgmt (PMID 15104113)

Carmustine affects the expression of mRNA:
- Cux2, Etv1, Nr4a2, Rorb (PMID 19174181)

Carmustine results in decreased activity of protein:
- Cat (PMID 20332008)
- Gsr (PMID 12433058)
- Txnrd1 (PMID 16085187)

Carmustine results in increased expression of protein:
- Nes (PMID 17572393)
- Th (PMID 14670008)
- Tnf (PMID 18528683)

Carmustine results in increased activity of protein:
- Casp3 (PMID 20046642)
- Th (PMID 14670008)

Carmustine results in decreased phosphorylation of protein:
- Akt1 (PMID 19860839)

Carmustine affects the activity of protein:
- Ngf (PMID 15935206)

Interactions in context:
- LCN2 protein promotes the reaction [Carmustine results in decreased phosphorylation of AKT1 protein] (PMID 19860839)
- 2-(2-amino-3-methoxyphenyl)-4H-1-benzopyran-4-one inhibits the reaction [Carmustine results in increased activity of and results in increased cleavage of CASP3 protein] (PMID 21600974)
- Acetylcysteine inhibits the reaction [Carmustine results in increased activity of and results in increased cleavage of CASP3 protein] (PMID 21600974)
- Carmustine results in increased activity of and results in increased cleavage of CASP3 protein (PMID 21600974)
- [LCN2 protein co-treated with Carmustine] results in increased cleavage of and results in increased activity of CASP3 protein (PMID 19860839)
- pyrazolanthrone inhibits the reaction [Carmustine results in increased activity of and results in increased cleavage of CASP3 protein] (PMID 21600974)
- Zinc Sulfate inhibits the reaction [Carmustine results in increased activity of CASP3 protein] (PMID 20046642)
- Acetylcysteine inhibits the reaction [Carmustine results in decreased activity of CAT protein] (PMID 20332008)
- [Buthionine Sulfoximine co-treated with Carmustine] results in decreased activity of GCLC protein (PMID 12967637)
- [Carmustine co-treated with Buthionine Sulfoximine] results in decreased activity of GCLC protein (PMID 16288907)
- Melatonin inhibits the reaction [Carmustine results in decreased expression of GFAP protein] (PMID 17572393)
- [Buthionine Sulfoximine co-treated with Carmustine] results in decreased activity of GSR protein (PMID 12967637)
- [Carmustine co-treated with Buthionine Sulfoximine] results in decreased activity of GSR protein (PMID 16288907)
- [Carmustine results in decreased activity of GSR protein] which results in increased susceptibility to Streptozocin (PMID 15720826)
- [Carmustine results in decreased activity of GSR protein] which results in increased uptake of Calcium (PMID 15321730)
- MT2 protein inhibits the reaction [Carmustine results in decreased activity of GSR protein] (PMID 18528683)
- Zinc Sulfate inhibits the reaction [Carmustine results in decreased activity of GSR protein] (PMID 20046642)
- [cobaltous chloride results in increased activity of HIF1A protein] which results in decreased susceptibility to Carmustine (PMID 14980978)
- [Deferoxamine results in increased activity of HIF1A protein] which results in decreased susceptibility to Carmustine (PMID 14980978)
- HIF1A protein results in decreased susceptibility to Carmustine (PMID 15965067)
- Carmustine promotes the reaction [Lipopolysaccharides results in increased secretion of IL1B protein] (PMID 11970852, 12433058)
- Carmustine promotes the reaction [Lipopolysaccharides results in increased secretion of IL6 protein] (PMID 11970852, 12433058)
- ITGB3 protein results in increased susceptibility to Carmustine (PMID 21332719)
- [Carmustine co-treated with Buthionine Sulfoximine] results in decreased expression of KCNA4 protein (PMID 16288907)
- [Carmustine co-treated with Buthionine Sulfoximine] results in decreased expression of KCND2 mRNA (PMID 16288907)
- [Carmustine co-treated with Buthionine Sulfoximine] results in decreased expression of KCND2 protein (PMID 16288907)
- LCN2 protein results in increased susceptibility to Carmustine (PMID 19860839)
- MT2 protein affects the susceptibility to Carmustine (PMID 18528683)
- MT2 protein inhibits the reaction [Carmustine results in increased expression of TNF protein] (PMID 18528683)
- Melatonin inhibits the reaction [Carmustine results in increased expression of NES protein] (PMID 17572393)
- Carmustine inhibits the reaction [Lipopolysaccharides affects the localization of NFKB1 protein] (PMID 11970852, 12433058)
- Carmustine inhibits the reaction [Lipopolysaccharides results in increased activity of [NFKB1 protein binds to RELA protein]] (PMID 12433058)
- Carmustine inhibits the reaction [Lipopolysaccharides results in increased degradation of NFKBIA protein] (PMID 11970852, 12433058)
- Carmustine inhibits the reaction [Lipopolysaccharides results in increased phosphorylation of NFKBIA protein] (PMID 12433058)
- Buthionine Sulfoximine promotes the reaction [Carmustine inhibits the reaction [TNF protein results in increased expression of NOS2 mRNA]] (PMID 7532384)
- [Carmustine co-treated with 6-hydroxy-2,5,7,8-tetramethylchroman-2-carboxylic acid] inhibits the reaction [[TNF protein results in increased activity of NOS2 protein] which results in increased chemical synthesis of Nitrites] (PMID 7532384)
- [Carmustine co-treated with Buthionine Sulfoximine] inhibits the reaction [TNF protein results in increased expression of NOS2 protein] (PMID 7532384)
- Carmustine inhibits the reaction [TNF protein results in increased expression of NOS2 mRNA] (PMID 7532384)
- Nitrites inhibits the reaction [[TNF protein results in increased activity of NOS2 protein] which results in increased chemical synthesis of Carmustine] (PMID 7532384)
- NOS2 protein results in decreased susceptibility to Carmustine (PMID 15965067)
- Carmustine inhibits the reaction [Lipopolysaccharides affects the localization of REL protein] (PMID 11970852, 12433058)
- Carmustine inhibits the reaction [Lipopolysaccharides affects the localization of RELA protein] (PMID 11970852, 12433058)
- Carmustine inhibits the reaction [Lipopolysaccharides affects the localization of RELB protein] (PMID 11970852, 12433058)
- Melatonin inhibits the reaction [Carmustine results in decreased expression of SYP protein] (PMID 17572393)
- Melatonin inhibits the reaction [Carmustine results in decreased expression of TGFB1 protein] (PMID 17572393)
- Carmustine promotes the reaction [Lipopolysaccharides results in increased secretion of TNF protein] (PMID 11970852, 12433058)
- Zinc Sulfate inhibits the reaction [Carmustine results in increased expression of TNF protein] (PMID 20046642)
- [Carmustine co-treated with Buthionine Sulfoximine] results in decreased activity of TXNRD1 protein (PMID 16288907)

Effects on cell and tissue processes:
- Carmustine inhibits the reaction [Cacodylic Acid results in increased cell death], in Cell Line, Liver, Epithelial Cells (PMID 12018983)
- Carmustine results in increased cell death, in Neuroglia, Cell Line (PMID 15965067)
- Carmustine results in increased cell death, in Neuroglia, Cell Line, Tumor (PMID 7834630)
- Deferoxamine inhibits the reaction [[Paraquat co-treated with Carmustine] results in increased cell death], in Hepatocytes, Cells, Cultured (PMID 3487318)
- Mevalonic Acid inhibits the reaction [Simvastatin promotes the reaction [Carmustine results in increased cell death]], in Neuroglia, Cell Line, Tumor (PMID 7834630)
- N,N'-diphenyl-4-phenylenediamine inhibits the reaction [[Paraquat co-treated with Carmustine] results in increased cell death], in Hepatocytes, Cells, Cultured (PMID 3487318)
- [Paraquat co-treated with Carmustine] results in increased cell death, in Hepatocytes, Cells, Cultured (PMID 3487318)
- Simvastatin promotes the reaction [Carmustine results in increased cell death], in Neuroglia, Cell Line, Tumor (PMID 7834630)
- Carmustine results in increased cell differentiation, in Neuroglia, Cell Line, Tumor (PMID 1504454)
- Carmustine results in decreased cell population proliferation, in Neuroglia, Cell Line, Tumor (PMID 1504454, 7834630)
- Carmustine results in decreased hydrogen peroxide catabolic process, in Brain, Mitochondria (PMID 20558743)
- Deferoxamine inhibits the reaction [[Paraquat co-treated with Carmustine] results in increased membrane lipid catabolic process], in Hepatocytes, Cells, Cultured (PMID 3487318)
- N,N'-diphenyl-4-phenylenediamine inhibits the reaction [[Paraquat co-treated with Carmustine] results in increased membrane lipid catabolic process], in Hepatocytes, Cells, Cultured (PMID 3487318)
- [Paraquat co-treated with Carmustine] results in increased membrane lipid catabolic process, in Hepatocytes, Cells, Cultured (PMID 3487318)
- Carmustine results in increased positive regulation of cell death, in Neuroglia, Cell Line, Tumor (PMID 8877099)
